Pathway figure: APPL1-regulated TAK1-MKK3-p38 MAPK pathway in response to Ad stimulation
Paper: APPL1 mediates adiponectin-stimulated p38 MAPK activation by scaffolding the TAK1-MKK3-p38 MAPK pathway. Xiaoban Xin, et al. Am J Physiol Endocrinol Metab. 2011 Jan;300(1):E103-E110. PMC3023211, F5
Candidate Homo sapiens genes, from OCR of the figure and alias matching: MAPK11, MAPK14, MAPK8, MAPK3, NR2C2, MAPK9, MAPK10, MAP2K3, MAPK13, MAPK12, MAPK1, APPL1, ADIPOQ, ADIPOR1

Caption: A model of APPL1-regulated TAK1-MKK3-p38 MAPK pathway in response to Ad stimulation. C', indicates the COOH terminus of AdipoR1. Under the basal condition, APPL1 binds with inactive TAK1 and weakly associates with MKK3 and p38 MAPK. On Ad stimulation, APPL1 interacts with AdipoR1, leading to activation of TAK1 and, subsequently, recruitment of MKK3 and p38 MAPK to form a complex consisting of AdipoR1, APPL1, TAK1, MKK3, and p38 MAPK. Once MKK3 is activated, TAK1 dissociates from APPL1, and the activity of TAK1 is rapidly downregulated. This process occurs concurrently with the dissociation of APPL1 complex from AdipoR1 and, in turn, stimulates the downstream events regulated by TAK1-MKK3-p38 MAPK pathway.
